2-(2,6-diisopropylphenyl)-5-hydroxy-1H-isoindole-1,3-dione
Homo sapiens, Comparative Toxicogenomics Database, MeSH C501339

2-(2,6-diisopropylphenyl)-5-hydroxy-1H-isoindole-1,3-dione results in increased activity of protein:
- CASP3 (PMID 18204782)

2-(2,6-diisopropylphenyl)-5-hydroxy-1H-isoindole-1,3-dione affects the activity of protein:
- TP53 (PMID 35435491)

Effects on cell and tissue processes:
- 2-(2,6-diisopropylphenyl)-5-hydroxy-1H-isoindole-1,3-dione results in increased apoptotic process, in Myeloid Cells, Cell Line, Tumor (PMID 18204782)
- 2-(2,6-diisopropylphenyl)-5-hydroxy-1H-isoindole-1,3-dione results in decreased cell cycle, in Myeloid Cells, Cell Line, Tumor (PMID 18204782)
